Network: Transport of glutamine, SNAT
KEGG network element N01885, Homo sapiens
Type: Reference

## Definition
Glutamine(extracellular) -- SNAT -> Glutamine(cyto)

## Steps
Step 1: Glutamine(extracellular) (L-Glutamine) is converted or moved to Glutamine(cyto) (L-Glutamine) by SNAT (SLC38A1, SLC38A2, SLC38A3, SLC38A5, SLC38A7, SLC38A8).

## Metabolites
- L-Glutamine (C00064)

## Genes
- SLC38A1; solute carrier family 38 member 1 (GeneID 81539)
- SLC38A2; solute carrier family 38 member 2 (GeneID 54407)
- SLC38A3; solute carrier family 38 member 3 (GeneID 10991)
- SLC38A5; solute carrier family 38 member 5 (GeneID 92745)
- SLC38A7; solute carrier family 38 member 7 (GeneID 55238)
- SLC38A8; solute carrier family 38 member 8 (GeneID 146167)

## Network maps
- Neuroactive ligand signaling (nt06544)

## Pathways
- Glutamatergic synapse (hsa04724)

## References
- Andersen JV et al. Astrocyte energy and neurotransmitter metabolism in Alzheimer's disease: Integration of the glutamate/GABA-glutamine cycle. Prog Neurobiol 217:102331 (2022) doi:10.1016/j.pneurobio.2022.102331
- Schioth HB et al. Evolutionary origin of amino acid transporter families SLC32, SLC36 and SLC38 and physiological, pathological and therapeutic aspects. Mol Aspects Med 34:571-85 (2013) doi:10.1016/j.mam.2012.07.012
- Broer S. The SLC38 family of sodium-amino acid co-transporters. Pflugers Arch 466:155-72 (2014) doi:10.1007/s00424-013-1393-y
